Relations of Homo sapiens MIR548O2 in Comparative Toxicogenomics Database, through Pathway Commons

MIR548O2 is affected by chromium(6+) [PMID 35101437]; sodium arsenite [PMID 34032870].